Candidate Mus musculus genes, from OCR of the figure and alias matching: Smad6, Smad7, Smad2, Smad3, Smad4

Caption: Activation of the transforming growth factor-β (TGF-β) signaling pathway leading to a smooth muscle cell contractile phenotype. Members of the TGF-β superfamily that include TGF-βs, bone morphogenetic proteins (BMPs), and growth and differentiation factors (GDFs) have similar functional properties regulating cell growth, differentiation, apoptosis, and extracellular matrix synthesis in vascular smooth muscle cells (SMCs). TGF-β ligands are synthesized as latent precursor molecules (LTGF-β), which are activated via proteolytic cleavage. Active TGF-β signaling is transmitted through two types of transmembrane serine/threonine protein kinase receptors: TGF-β type I (TGFβRI) and principally type II (TGFβRII) and mediated by a sequence of phosphorylated Smad proteins. In addition to the canonical Smad signaling pathway that directly regulates the transcription of Smad-dependent target genes, TGF-β function can also be mediated by Smad-independent pathways including MAPK signaling pathways, such as p38 MAPK and c-Jun NH2-terminal kinase, phosphatidylinositol 3-kinase/Akt pathway, and Wnt signaling. TGF-β signaling via TGFβRII plays a pivotal role in both second heart field and cardiac neural crest derived SMC phenotype differentiation during vascular development as well as SMC phenotypic switching in disease states. TGF-β signaling induces SMCs to change shape into elongated SMC shape accompanied by an up-regulation of SMC contractile proteins.
Paper: Pathogenic Mechanisms of Bicuspid Aortic Valve Aortopathy. Noor M. Yassine, et al. Front Physiol. 2017;8:687. PMC5622294, Figure 10
Pathway figure: Activation of the transforming growth factorB (TGFB) signaling pathway leading to a smooth muscle cell contractile phenotype
